Caption: Pathway for the biosynthesis of phosphatidylcholine as first described by Kennedy and co-workers in the mid-1950s.
Paper: From masochistic enzymology to mechanistic physiology and disease. Dennis E. Vance. J Biol Chem. 2017 Oct 20;292(42):17169-17177. PMC5655497, Figure 3
Pathway figure: Pathway for the biosynthesis of phosphatidylcholine as first described by Kennedy and co-workers in the mid-1950s
